Relations of Homo sapiens IRF8 in Comparative Toxicogenomics Database, through Pathway Commons
Gene-to-gene relations here were derived automatically, often by joining two papers through a shared chemical. They need not mean that one gene acts on the other.

IRF8 has its expression controlled by PPARA [PMID 19710929]; RARRES2; STAT1 [PMID 16918696].
IRF8 is affected by 5-aza-2'-deoxycytidine [PMID 18922617]; 8'-apo-beta,psi-caroten-8'-al [PMID 17034753]; Arsenic [PMID 27838757]; CGP 52608 [PMID 28238834]; Calcimycin [PMID 21331654]; Copper [PMID 24690739]; FREE Fe [PMID 20368581]; Fulvic acid [PMID 21331654]; Iron [PMID 20368581]; N(alpha)-methyl-L-tryptophan [PMID 31054353]; S-(1,2-dichlorovinyl)-L-cysteine [PMID 35811015]; aflatoxin B1 [PMID 22100608]; all-trans-retinoic acid; aripiprazole [PMID 31476115]; benzo[a]pyrene [PMID 21569818, 22228805, 27901495, 30453624, 32234424]; benzoates [PMID 29472718]; beta-carotene [PMID 17034753]; bisphenol A [PMID 31601247]; butanal [PMID 26079696]; crocidolite asbestos [PMID 24160326]; cyclosporin A [PMID 27989131]; dexamethasone [PMID 18483179]; disulfiram [PMID 24690739]; fenfluramine [PMID 22140631]; fonofos [PMID 22847954].
IRF8 is affected by lead(0) [PMID 28973681]; lipopolysaccharide [PMID 11123339, 26582142, 35811015]; nickel atom [PMID 24768652, 25583101]; nickel sulfate [PMID 22714537]; ozone [PMID 31476115]; paracetamol [PMID 26690555, 29067470, 33387578]; parathion [PMID 22847954]; pentanal [PMID 26079696]; phorbol 13-acetate 12-myristate [PMID 21331654]; pirinixic acid [PMID 19710929]; protein kinase inhibitor [PMID 28003376]; sodium arsenite [PMID 29301061]; sulforaphane [PMID 26833863]; terbufos [PMID 22847954]; testosterone [PMID 33359661]; trichostatin A [PMID 18922617]; tunicamycin [PMID 33545341]; valproic acid [PMID 29154799]; zoledronic acid [PMID 24714768].
IRF8 is in a complex with BRD4; RORA.